Organism: Streptococcus equi subsp. equi (strain 4047)

Member: Uronate isomerase, gene uxaC (SEQ_0716), UniProt C0MA32, EC 5.3.1.12
  D-glucuronate = D-fructuronate [RHEA:13049]
  aldehydo-D-galacturonate = keto-D-tagaturonate [RHEA:27702]
  Evidence for the pathway: by sequence model

Pathway: pentose and glucuronate interconversion (carbohydrate metabolism) in Streptococcus equi subsp. equi (strain 4047).
